microRNA: kshv-miR-K12-6-5p
Species: Homo sapiens
Database: miRTarBase
Content: experimentally tested microRNA to target interactions; genes are those of the organism named

Weak evidence from qRT-PCR, PMID 20080955 (1):
MAF
